Pathway figure: Liquid–liquid phase separation synergistically drives colorectal cancer malignancy by reprogramming five core signaling pathways
Paper: Targeting phase separation: a new strategy to disrupt the stromal-immune axis in colorectal cancer. Chenhao Fu, et al. Cell Commun Signal. 2026;24(NA). PMC13188713, F4
Text mining of the figure suggests these Homo sapiens genes: APC, CTNNB1, CGAS, IRF3, SMAD4, SMAD3, SMAD2

Caption: Liquid–liquid phase separation synergistically drives colorectal cancer malignancy by reprogramming five core signaling pathways. Liquid–liquid phase separation serves as a critical master regulatory mechanism that drives colorectal cancer malignancy by concurrently reprogramming five core signaling pathways. Aberrant activation of the Hippo/YAP pathway​ relies on LLPS-mediated formation of YAP/TAZ transcriptional co-activator condensates, promoting pro-proliferative gene expression. In the Wnt/β-catenin pathway, altered LLPS status (transition from "inhibitory condensates" to "active condensates") leads to sustained β-catenin signaling. The immune function of the cGAS-STING pathway​ is strictly dependent on LLPS-formed signaling platforms, which can be suppressed in the tumor microenvironment. The tumor-suppressive function of the p53 pathway​ requires normal phase separation capability, and its disruption results in cell cycle dysregulation. The TGF-β pathway​ dynamically assembles SMAD complexes via LLPS, exhibiting dual roles in tumor progression. These LLPS-interconnected pathways collectively regulate key processes from tumor cell proliferation and immune responses to microenvironment remodeling, establishing a malignant network that supports tumor growth and immune evasion
